Possible Homo sapiens genes, matched automatically to the figure's text: ACOD1, LTA, TLR2, TLR3, DRD2, TLR4, STING1, IRF3, JUN, MYD88, TLR5, TLR9, CDK2, RACK1, BRD3, MAPK8, TRIM21, CREBBP, CREB1

Caption: Chemical structure and biosynthesis of itaconate. A: Itaconate is an endogenous metabolite produced in activated macrophages through the decarboxylation of cis-aconitate, a tricarboxylic acid (TCA) cycle intermediate. This reaction is catalyzed by ACOD1, also known as IRG1, localized in the mitochondrial matrix. Once synthesized, itaconate can undergo further metabolic transformation into itaconyl-CoA via CoA ligation, and subsequently into (S)-citramalyl-CoA, linking it to broader mitochondrial metabolic circuits. In vivo, itaconate is eliminated through urinary excretion and further metabolized into acetyl-CoA, mesaconate, and citramalate. B: Various pattern recognition receptors and cytokine signaling pathways jointly regulate the transcription of ACOD1.ACOD1: Aconitate decarboxylase 1; BoNT/A: Botulinum neurotoxin serotype A; BRD3: Bromodomain-containing protein 3; CDK2: Cyclin-dependent kinase 2; CpG: Cytosine–phosphate–Guanine oligodeoxynucleotide; CREB1: cAMP response element-binding protein 1; CREBBP: CREB-binding protein; DRD2: Dopamine receptor D2; IRF3: Interferon regulatory factor 3; IRG1: Immune-responsive gene 1; JUN: Jun proto-oncogene, AP-1 transcription factor subunit; LTA: Lipoteichoic acid; LPS: Lipopolysaccharide; MAPK8/ JNK1: Mitogen-activated protein kinase 8; MYD88: Myeloid differentiation primary response 88; RACK1: Receptor for activated C kinase 1; STING1: Stimulator of interferon response cGAMP interactor 1; TCA: Tricarboxylic acid; TRIM21: Tripartite motif-containing protein 21; TLR: Toll-like receptors
Paper: Itaconate modifications: Mechanisms and applications. Yingyi Yang, et al. J Intensive Med. 2026 Apr;6(2). PMC13100862, F1
Pathway figure: Chemical structure and biosynthesis of itaconate
